rab10 (ZFIN:ZDB-GENE-040718-304)
GO-CAM causal activity model. Organism: Danio rerio.

Annotated activities:
- rab10 acts causally upstream of or within axon development [PMID 23770993]